Organism: Homo sapiens
Source: CollecTRI2
Regulator class: candidate transcription cofactor
Content: signed links from curated resources and from text mining of abstracts (ExTRI2); counts in brackets are statements of an increase or a decrease

Activated targets (6):
- CCNB1 (cyclin B1): ExTRI2; PMID 34386065
- CDC20 (cell division cycle 20): ExTRI2; PMID 34386065
- PPP1R1A (protein phosphatase 1 regulatory inhibitor subunit 1A): ExTRI2; PMID 12379657
- PTTG1 (PTTG1 regulator of sister chromatid separation, securin): ExTRI2; PMID 34386065
- SUCLG1 (succinate-CoA ligase GDP/ADP-forming subunit alpha): ExTRI2; PMID 18407463, 9353196
- VIM (vimentin): ExTRI2; PMID 27495875

Repressed targets (2):
- CDH1 (cadherin 1): ExTRI2; PMID 27495875
- INS (insulin): ExTRI2; PMID 16157560

Targets with no sign in the literature, given a positive sign by the database's default rules (1):
- STMN2 (stathmin 2): ExTRI2; PMID 15488170

Regulator: RGS20 (regulator of G protein signaling 20)
